ABCF3 (Homo sapiens): relations recorded in Comparative Toxicogenomics Database

ABCF3 is affected by 2,3,7,8-tetrachlorodibenzodioxine [PMID 14761676]; 3,3',5-triiodo-L-thyronine [PMID 14761676]; Bisphenol B [PMID 34186270]; Resveratrol [PMID 23557933]; Selenium [PMID 19244175]; aflatoxin B1 [PMID 27153756]; azoxystrobin [PMID 33512557]; benzo[a]pyrene [PMID 27901495]; bisphenol A [PMID 33670352, 34186270]; copper(II) chloride [PMID 17211630]; diazinon [PMID 22964155]; doxorubicin [PMID 29803840]; ivermectin [PMID 32959892]; ozone [PMID 35430440]; ribonucleotide; rotenone [PMID 33512557]; zidovudine [PMID 24292225].